Ligand: QRFP43
Type: peptide

Targets:
- QRFP receptor [QRFPR] (agonist, full agonist, non-selective; pEC50 7.6; human; PMID 16648250)
- QRFP receptor [Qrfpr] (agonist, full agonist, non-selective; pEC50 7.0-7.2; mouse; This range compares the A and B isoforms of mouse Qrfpr.; PMID 16648250)